Curated chemical-gene interactions, Comparative Toxicogenomics Database
Organism: Rattus norvegicus

The compound results in increased expression of protein:
- Ptgs2 (PMID 19954759)

Interactions in context:
- ciglitazone promotes the reaction [the compound results in increased expression of PTGS2 protein] (PMID 19954759)
- ciglitazone promotes the reaction [[the compound results in increased expression of PTGS2 protein] which results in increased abundance of Dinoprostone] (PMID 19954759)
- [the compound results in increased expression of PTGS2 protein] which results in increased abundance of Dinoprostone (PMID 19954759)
- Troglitazone inhibits the reaction [the compound results in increased expression of PTGS2 protein] (PMID 19954759)
- Troglitazone inhibits the reaction [[the compound results in increased expression of PTGS2 protein] which results in increased abundance of Dinoprostone] (PMID 19954759)

Compound: PAR-1-activating peptide (MeSH C462999)
